MNXR106219: Resistance-Nodulation-Cell Division (RND)

Reaction: hydrogencarbonate (MNXM1094693) [side 1] + glutathione (MNXM490899) [side 1] + prostaglandin B2 (MNXM727777) [side 2] = hydrogencarbonate (MNXM1094693) [side 2] + glutathione (MNXM490899) [side 2] + prostaglandin B2 (MNXM727777) [side 1]
Mass and charge balanced. Transport between compartments.
Compounds:
- hydrogencarbonate (MNXM1094693; chebi:17544), CHO3, charge -1, SMILES [H]OC(=O)[O-]
- glutathione (MNXM490899; chebi:57925), C10H16N3O6S, charge -1, SMILES [NH3+][C@@H](CCC(=O)N[C@@H](CS)C(=O)NCC(=O)[O-])C(=O)[O-]
- prostaglandin B2 (MNXM727777; chebi:133391), C20H29O4, charge -1, SMILES CCCCC[C@H](O)/C=C/C1=C(C/C=C\CCCC(=O)[O-])C(=O)CC1
EC numbers: 2.A.60.1.2

The same reaction in each source database:
- BiGG r2322 (Resistance-Nodulation-Cell Division (RND)): Reduced glutathione [extracellular] + Bicarbonate [extracellular] + Prostaglandin-b2 [cytosol] = Reduced glutathione [cytosol] + Bicarbonate [cytosol] + Prostaglandin-b2 [extracellular]
- VMH r2322: Bicarbonate [cytosol] + Reduced glutathione [cytosol] + prostaglandin-b2 [extracellular] => Bicarbonate [extracellular] + Reduced glutathione [extracellular] + prostaglandin-b2 [cytosol]
